A compound

## Properties
- Formula: C5H8NOSR

## Reactions
- L-Proline + Peptidyl-carrier protein + ATP <=> this compound + AMP + Diphosphate (R06746, EC 6.2.1.53)
- this compound + 2 Electron-transferring flavoprotein <=> Pyrrole-2-carbonyl-[pcp] + 2 Reduced electron-transferring flavoprotein (R06747, EC 1.3.8.14)
- (L-Prolyl)adenylate + Peptidyl-carrier protein <=> AMP + this compound (R12057, EC 6.2.1.53)

## Pathways
- Prodigiosin biosynthesis (map00333)
- Novobiocin biosynthesis (map00401)
- Metabolic pathways (map01100)
- Biosynthesis of secondary metabolites (map01110)

## Modules
- Prodigiosin biosynthesis, L-proline => prodigiosin (M00837)
- Undecylprodigiosin biosynthesis, L-proline => undecylprodigiosin (M00838)

Name of this compound: L-Prolyl-[pcp]
KEGG compound C12470
Also called: L-Prolyl-S-[pcp]; L-Prolyl-[peptidyl-carrier protein]

## Comment
- Generic compound in reaction hierarchy
- R = PCP (peptidyl carrier protein)

## Cross-references
- PubChem: 582860
